SynGO synapse annotation of Sacm1l
Organism: Rattus norvegicus
Type: Gene Ontology causal activity model
Rationale: Sac1 is a lipid phosphatase that shuttles between the ER and the Golgi complex where it metabolizes PI4P to phosphatidylinositol (PI) Supplementary Fig. S8: "Golgi-localized Sac1 metabolizes PI4P in neurons." Expressing FLAG-wild-type(wt)-Sac1 in rat hippocampal neurons reduced the abundance of PI4P (detected by labeling with Fapp1-GFP). Expression of Sac1-K2a, a mutant which accumulates in the Golgi, had less PI4P. Expression of Sac1-LZ (leucine zipper), which is shuttles less efficiently to the Golgi, had no effect on PI4P abundance. Expression of wt-Sac1, Sac1-K2a, or Sac1-LZ significantly reduced surface density of GluA1(Fig. S8B). These data "suggest that shuttling or sequestration of Sac1 at the Golgi inhibits secretory trafficking in neurons by metabolizing and thus depleting PI4P at the Golgi." Fig. 3: "JNK3 interacts with Sac1 to deplete PI4P in the Golgi complex." Endogenous JNK3 immunoprecipitated Sac1 in cortical neurons. The JNK3-Sac1 interaction was increased by treatment with NMDA, which induced the palmitoylation of JNK3 (Fig. 1E). Fig. S10: In vitro affinity binding assays showed purified JNK3 was able to bind Sac1 "suggesting a direct physical interaction between JNK3 and Sac1." Fig. 4. "JNK3 collaborates with Sac1 to mediate stress-induced repression of secretory trafficking and disruption of synaptic integrity." shRNA knockdown of Sac1 in hippocampal neurons significantly increased the abundance of PI4P (Fig. S12C). Knockdown of Sac1 attenuated the affects of JNK KD-Parlm, JNK3 KD and NMDA on surface GluA1 levels. "This suggests that Sac1, through its function in metabolizing PI4P, is a critical partner in the JNK3-mediated inhibition of secretory trafficking in response to neuronal stress." "Synthetic peptide blockade of the JNK3-Sac1 interaction protects neurons from GluR1 depletion in response to NMDA-induced stress." Incubation with both pep139 and pep412 was required to disrupt the JNK3-Sac1 interaction in rat hippocampal neurons (Fig. S13B). Blocking the JNK3-Sac1 interaction protected surface GluA1 density during NMDA treatment. Addition of pep139 and pep412 significantly attenuated the reduction of surface GluA1 in NMDA-treated hippocampal neurons, with no effect on basal surface GluA1 levels (Fig. 4C). The number of synaptic puncta in neurons treated with NMDA and the peptides was elevated compared to NMDA treatment alone (Fig. 4D). Fig. 5: Model for Sac1-JNK3 interaction in the Golgi. The interaction between Sac1 and JNK3 traps Sac1 in the Golgi, accelerating the metabolism of PI4P to PI. Normal secretion requires the enrichment of PI4P in the Golgi, therefore the Sac1-JNK3 interaction suppresses secretory trafficking and reducing surface AMPARs. Fig. 2A: In wt neurons, expression of kinase-deficient palmitoylated JNK3 (JNK3 KD-Parlm) prevented secretion of GluA1 from the Golgi and decreased the density of surface GluA1 puncta.. Experimental description: From "MATERIALS AND METHODS" Cell culture and materials: ...Primary cortical or hippocampal neuronal cultures were prepared from Wistar rat (University of British Columbia Animal Care Centre) brains at embryonic days 18 to 19... The GFP-tagged GluR1 wild-type and the C585S mutant constructs were a gift from R. Huganir. The constructs expressing FLAG-JNK1, FLAG-JNK2, FLAG-JNK3, BDNF-GFP, and VSVGts045-CFP (cyan fluorescent protein) were purchased from Addgene. The expression construct of rat Sac1 was purchased from OriGene....
Gene products: Sacm1l

Annotated activities:
1. activity of Sacm1l [RNAi, cell fractionation, cell-based assay, confocal microscopy, direct assay, immunodetection assay, over expression analysis, pharmacological assay, qualitative western immunoblotting: PMID 23838184]
   part of: neurotransmitter receptor transport to postsynaptic membrane (occurs in glutamatergic synapse (part of hippocampal formation)) [PMID 23838184]